Glycine biosynthesis in Burkholderia pseudomallei (strain 1710b)

Class: Amino-acid biosynthesis

Sub-pathway: glycine from L-serine
Step 1 of 1: Serine hydroxymethyltransferase 1, gene glyA1 (BURPS1710b_3250), UniProt Q3JP81, EC 2.1.2.1
  (6R)-5,10-methylene-5,6,7,8-tetrahydrofolate + glycine + H2O = (6S)-5,6,7,8-tetrahydrofolate + L-serine [RHEA:15481]
  Cofactors: pyridoxal 5'-phosphate
  Location: Cytoplasm
  Evidence for the pathway: by sequence model
Step 1 of 1: Serine hydroxymethyltransferase 2, gene glyA2 (BURPS1710b_A2106), UniProt Q3JGP5, EC 2.1.2.1
  (6R)-5,10-methylene-5,6,7,8-tetrahydrofolate + glycine + H2O = (6S)-5,6,7,8-tetrahydrofolate + L-serine [RHEA:15481]
  Cofactors: pyridoxal 5'-phosphate
  Location: Cytoplasm
  Function: Catalyzes the reversible interconversion of serine and glycine with tetrahydrofolate (THF) serving as the one-carbon carrier. This reaction serves as the major source of one-carbon groups required for the biosynthesis of purines, thymidylate, methionine, and other important biomolecules. Also exhibits THF-independent aldolase activity toward beta-hydroxyamino acids, producing glycine and aldehydes, via a retro-aldol mechanism.
  Evidence for the pathway: by sequence model
